Pathway figure: Proposed LITAF signaling pathway
Paper: LPS-induced TNF-α factor (LITAF)-deficient mice express reduced LPS-induced cytokine: Evidence for LITAF-dependent LPS signaling pathways. Xiaoren Tang, et al. Proc Natl Acad Sci U S A. 2006 Sep 12;103(37):13777-13782. PMC1560089, F7
Possible Homo sapiens genes, matched automatically to the figure's text: MYD88, LITAF, TLR2, TLR4

Caption: Diagram of the proposed LITAF signaling pathway. LITAF and STAT6B () are induced by P. gingivalis LPS via TLR-2 or by E. coli LPS via TLR-4. Their production is MyD88-dependent. Subsequently, they are phosphorylated by p38α before protein–protein interactions aimed at forming a complex. This phosphorylation leads to the sequestration of the complex in the cytoplasm before translocation of the molecules to the nucleus. In the nucleus, the complex most likely separates to allow for LITAF alone to bind to the specific sequence (CTCCC) () of various cytokine genes and thus to activate their transcription.
